Cell cycle map: P27KIP module
Atlas of Cancer Signalling Network. Organism: Homo sapiens.

P27KIP module p27KIP1 is a cyclin-dependent kinase inhibitor. It binds to CycD1/CDK4,6, CycE1/CDK2 and CycA2/CDK2. However, p27KIP1 seems to have an activating role in the case of CycD1/CDK4,6 association: it favours the binding of the complex and directs its accumulation to the nucleus, as already mentioned in module CycD1/CDK4,6. p27KIP1 has been found to co-immunoprecipitate with the active complex. On the contrary, when bound to CycE1/CDK2 and CycA2/CDK2, p27KIP1 acts as a stoichiometric inhibitor (PMID:10385618). Initially in the nucleus, p27KIP1 is phosphorylated by Akt1, which induces its translocation to the cytoplasm where it can no longer interact with the CDK complexes. Towards the end of S phase, CycE1/CDK2 phosphorylates p27KIP1 to target it for degradation (see module CycE1/CDK2).

Reactions and influences:
- CDK6/cyclin D1 (CDK6:cyclin D1) [Cytosol] => CDK6/cyclin D1 (CDK6:cyclin D1) [nucleus] (transport; catalysed by p27Kip1 [nucleus], p21Cip [nucleus]; All three Cip/Kip family members direct the accumulation of cylinD-CDK complexes in the nucleus.; PMID 10385618)
- p27Kip1 [nucleus] + CDK6/cyclin D1 (CDK6:cyclin D1) [nucleus] => cyclin D1*/CDK6/CDKN1B (cyclin D1:CDK6:p27Kip1) [nucleus] (association; The complex cyclinD-CDK stability increases when bound to a Cip/Kip family member.; PMID 10385618)
- cyclin D1*/CDK6/CDKN1B (cyclin D1:CDK6:p27Kip1) [nucleus] => cyclin D1*/CDK6/CDKN1B (cyclin D1:CDK6 {phosphorylated at Thr}:p27Kip1) [nucleus] (catalysed by CDK7 {phosphorylated at Thr170}:cyclin H:MNAT1 [nucleus]; CDK activity stimulated by its CAK-complex phosphorylation.; PMID 12459251, 16782892)
- p107*/E2F4/DP2 (p107:E2F4:DP2) [nucleus] => p107*/E2F4/DP2 (p107 {phosphorylated}:E2F4:DP2) [nucleus] (catalysed by cyclin D1*/CDK6/CDKN1B (cyclin D1:CDK6 {phosphorylated at Thr}:p27Kip1) [nucleus], cyclin D1*/CDK4/CDKN1B (cyclin D1:CDK4 {phosphorylated at Thr172}:p27Kip1) [nucleus], cyclin D1*/CDK4/CDKN1A (cyclin D1:CDK4:p21Cip) [nucleus], cyclin D1*/CDK6/CDKN1A (cyclin D1:CDK6:p21Cip) [nucleus]; PMID 12006580)
- p130:E2F4:HDAC1:DP2:SUV39H1:SIN3B [nucleus] => SUV39H1:DP2:HDAC1:E2F4:p130 {phosphorylated}:SIN3B [nucleus] (catalysed by cyclin E1:CDK2 {phosphorylated at Thr160} [nucleus], cyclin D1*/CDK6/CDKN1B (cyclin D1:CDK6 {phosphorylated at Thr}:p27Kip1) [nucleus], cyclin D1*/CDK4/CDKN1B (cyclin D1:CDK4 {phosphorylated at Thr172}:p27Kip1) [nucleus], cyclin D1*/CDK6/CDKN1A (cyclin D1:CDK6:p21Cip) [nucleus], cyclin D1*/CDK4/CDKN1A (cyclin D1:CDK4:p21Cip) [nucleus]; PMID 12006580)
- pRB*/E2F1/DP1*/SWI/SNF/HDAC1 (pRB {phosphorylated}:DP1:SWI/SNF:HDAC1:E2F1) [nucleus] => HDAC1 [nucleus] + pRB*/E2F1/DP1*/SWI/SNF (pRB {phosphorylated}:DP1:SWI/SNF:E2F1) [nucleus] (dissociation; catalysed by cyclin D1*/CDK4/CDKN1B (cyclin D1:CDK4 {phosphorylated at Thr172}:p27Kip1) [nucleus], cyclin D1*/CDK6/CDKN1B (cyclin D1:CDK6 {phosphorylated at Thr}:p27Kip1) [nucleus], cyclin D1*/CDK4/CDKN1A (cyclin D1:CDK4:p21Cip) [nucleus], cyclin D1*/CDK6/CDKN1A (cyclin D1:CDK6:p21Cip) [nucleus]; Phosphorylation of pRB dissociation of HDAC1 (during the G1 to S transition); PMID 9315635, 10778858, 11520855, 7736585, 9425340, 9190208)
- cyclin D1*/CDK4/CDKN1B (cyclin D1:CDK4:p27Kip1) [nucleus] => cyclin D1*/CDK4/CDKN1B (cyclin D1:CDK4 {phosphorylated at Thr172}:p27Kip1) [nucleus] (catalysed by CDK7 {phosphorylated at Thr170}:cyclin H:MNAT1 [nucleus]; CDK activity stimulated by its CAK-complex phosphorylation.; PMID 12459251, 12814430, 16782892)
- p27Kip1 [nucleus] => p27Kip1 {phosphorylated at Thr187} [nucleus] (catalysed by cyclin E1:CDK2 {phosphorylated at Thr160} [nucleus]; Phosphorylation of p27 by cyclin E/CDK2 at Thr-187 results in targeting p27 for its degradation by proteolysis; PMID 10385618)
- p27Kip1 {phosphorylated at Thr187} [nucleus] => (degraded) (Proteolysis degradation via the SCF(SKP2) system. Preliminary phosphorylation and cytoplasm export needed for degradation.; PMID 10385618, 12814430, 12851486, 11355576)
- cyclin D1:CDK4 [Cytosol] => cyclin D1:CDK4 [nucleus] (transport; catalysed by p27Kip1 [nucleus], p21Cip [nucleus]; All three Cip/Kip family members direct the accumulation of cylinD-CDK complexes in the nucleus.; PMID 10385618)
- p27Kip1 [nucleus] + cyclin D1:CDK4 [nucleus] => cyclin D1*/CDK4/CDKN1B (cyclin D1:CDK4:p27Kip1) [nucleus] (association; The complex cyclinD-CDK stability increases when bound to a Cip/Kip family member.; PMID 10385618)
- CDK2:cyclin E1 [nucleus] + p27Kip1 [nucleus] => CDK2/cyclin E1*/CDKN1B (CDK2:cyclin E1:p27Kip1) [nucleus] (association; Complex cyclinE-CDK2 inhibited by its interaction with CKI.; PMID 10385618)
- CDK2:cyclin A2 [nucleus] + p27Kip1 [nucleus] => CDK2/cyclin A2*/CDKN1B (CDK2:cyclin A2:p27Kip1) [nucleus] (association; Complex cyclinA-CDK2 inhibited by its interaction with CKI; PMID 10385618)
- p27Kip1 [nucleus] => p27Kip1 {phosphorylated at Thr157} [nucleus] (catalysed by AKT1 [nucleus]; Phosphorylation of p27 at Thr-157 by AKT-1 induce its cytoplasmic localization.; PMID 12851486)
- p27Kip1 {phosphorylated at Thr157} [nucleus] => p27Kip1 {phosphorylated at Thr157} [Cytosol] (transport; Phosphorylation of p27 at Thr-157 in its NLS, which impair its nuclear import.; PMID 12851486, 9632134)

Genes: RBL1, E2F4, TFDP2, CDK2, CCNA1, CCNA2, CCNE1, CCNE2, CCND1, CCND2, CCND3, CDK6, RBL2, HDAC1, SUV39H1, CDK4, SIN3B, CDKN1B, RB1, TFDP1, ARID1A, E2F1, CDK7, CCNH, MNAT1, CDKN1A, AKT1